Complex III assembly

Organism: Homo sapiens
Source: Reactome R-HSA-9865881; GO: mitochondrial respiratory chain complex III assembly (GO:0034551)

Parent pathway: Respiratory electron transport

Assembly of the cytochrome c (cytochrome bc1) reductase (Complex III) was mainly investigated in yeast. The process in humans is considered to recapitulate the process in the yeast system based on the high similarity in structure and composition of the yeast and human complexes. Human Complex III probably consists of two identical sub-complexes, each containing at least 11 subunits: the catalytic core containing cytochrome b (MT-CYTB), cytochrome c1 (CYC1), and the Rieske protein (UQCRFS1), as well as the additional subunits UQCRC1, UQCRC2, UQCRC10, UQCRC11, UQCRCB, UQCRCH, UQCRCQ (Guo et al., 2017; Dennerlein et al., 2021; reviewed in Ndi et al., 2018; Signes & Fernandez-Vizarra, 2018). While complex I, III, and IV form a supercomplex, there is no evidence of any physiological advantage of this configuration (reviewed in Kohler et al., 2023; Brischigliaro et al., 2023).
Mutations in nuclear genes coding for subunits of Complex III, as well as assembly factors, can cause complex III deficiency (MC3D; reviewed in Fernández-Vizarra & Zeviani, 2015).
Evidence (PubMed): 30030361, 29733856, 25914718, 34969438, 37828827, 28844695, 37823874

Steps in order, forming a cycle whose starting point here is arbitrary:

1. MT-CYB is translated
Human cytochrome b (MT-CYB) mRNA gets translated by mitoribosomes. The chaperone complex UQCC1:UQCC2:UQCC5:UQCC6 co-translationally binds to CYTB and helps with folding inside the mitochondrial membrane. The resulting protein-chaperone complex is called intermediate 0 (Tucker et al., 2013; Dennerlein et al., 2021; reviewed in Ndi et al., 2018; Zara et al., 2022). This assembly step is inferred from its equivalent in yeast.
Inputs: UQCC1:UQCC2:UQCC5:UQCC6 [mitochondrial inner membrane] + MT-CYB mRNA [mitochondrial matrix]
Outputs: Intermediate 0 [mitochondrial inner membrane]
Enzyme or catalyst: UQCC1:UQCC2:UQCC5:UQCC6 [mitochondrial inner membrane], protein folding chaperone
Where:
  UQCC1:UQCC2:UQCC5:UQCC6 = complex of UQCC2, UQCC1, UQCC6, UQCC5
  Intermediate 0 = complex of UQCC1:UQCC2:UQCC5:UQCC6, MT-CYB (CYTB)
Evidence (PubMed): 29733856, 36142449, 34969438, 24385928
Leads to: step 2

2. Intermediate 0 binds heme and UQCC3
Heme is incorporated in the Intermediate 0 complex containing nascent cytochrome b (MT-CYB), the exact mechanism being unknown. This first hemylation likely triggers a conformational change that favors the binding of UQCC3 to MT-CYB. The binding of UQCC3 stabilizes the bound heme and allows the subsequent second hemylation (Desmurs et al., 2015; reviewed in Ndi et al., 2018; Zara et al., 2022). This assembly step is inferred from its equivalent in yeast. Defects in UQCC3 lead to an unstable or missing MT-CYTB subunit in Complex I in humans (Wanschers et al., 2014).
Inputs: Intermediate 0 + UQCC3 + heme b
Outputs: Intermediate I
Location: mitochondrial inner membrane
Where:
  Intermediate I = complex of UQCC1:UQCC2:UQCC5:UQCC6, UQCC3, MT-CYB:heme b
  MT-CYB:heme b = complex of heme b, MT-CYB (CYTB)
Evidence (PubMed): 29733856, 25605331, 36142449, 25008109
Leads to: step 3

3. Intermediate I binds second heme, UQCRB, UQCRQ
Binding of the second heme to the MT-CYB subunit of intermediate I of the cytochrome b assembly process triggers the additional insertion of the UQCRB and UQCRQ subunits, subsequently releasing the chaperone complex UQCC1:UQCC2:UQCC5:UQCC6 (Guo et al., 2017; reviewed in Ndi et al., 2018; Zara et al., 2022). This assembly step is inferred from its equivalent in yeast.
Inputs: UQCRB + Intermediate I + heme b + UQCRQ
Outputs: UQCC1:UQCC2:UQCC5:UQCC6 + Intermediate II
Location: mitochondrial inner membrane
Where:
  Intermediate II = complex of UQCC3, UQCRB, UQCRQ, Cytochrome b-heme complex
  Cytochrome b-heme complex = complex of 2 heme b, MT-CYB (CYTB)
Evidence (PubMed): 29733856, 36142449, 28844695
Leads to: step 1, step 4

4. Intermediate II binds CYC1, UQCRC1, UQCRC2, UQCRH
The Intermediate II complex ("early core") binds the Complex III subunits CYC1, UQCRC1, UQCRC2, and UQCRH, releasing UQCC3 (Guo et al., 2017; reviewed in Ndi et al., 2018; Zara et al., 2022). UQCRHL, a human paralog of UQCRH that is 97% identical, may also funciton in complex III assembly and is annotated as a candidate (Luo et al, 2020). This assembly step is inferred from its equivalent in yeast.
Inputs: UQCRC2 + CYC1:heme c + Intermediate II + UQCRH, (UQCRHL) + UQCRC1
Outputs: UQCC3 + Late core complex monomer
Location: mitochondrial inner membrane
Enzyme or catalyst: Intermediate II, protein binding
Where:
  CYC1:heme c = complex of CYC1, heme c
  heme c = ferroheme c(2-)
  UQCRH, (UQCRHL) = any of UQCRH, UQCRHL
  Late core complex monomer = complex of UQCRB, UQCRC2, CYC1:heme c, UQCRQ, Cytochrome b-heme complex, UQCRH, (UQCRHL), UQCRC1
Evidence (PubMed): 29733856, 32929120, 36142449, 28844695
Leads to: step 2, step 5

5. Late core complex dimerizes
The late core complex is a homodimer (Guo et al., 2017; reviewed in Ndi et al., 2018; Zara et al., 2022).
Inputs: 2 Late core complex monomer
Outputs: Late core complex dimer
Location: mitochondrial inner membrane
Where:
  Late core complex dimer = complex of 2 Late core complex monomer
Evidence (PubMed): 29733856, 36142449, 28844695
Leads to: step 8

6. apo-UQCRFS1 binds LYRM7
After its synthesis in the cytosol and via to the mitochondrial matrix following the TOM and TIM23 pathway, the Complex III subunit UQCRFS1 (Rieske protein) binds to and is stabilized by the chaperone LYRM7 (MZM1L) (Sanchez et al., 2012; Maio et al., 2017; Fernandez-Vizarra & Zeviani, 2018). Defects in LYRM7 lead to Complex III deficiency, manifesting in early-onset leukencephalopathy (reviewed in Alfattal et al., 2023).
Inputs: LYRM7 + UQCRFS1(1-274)
Outputs: UQCRFS1(1-274):LYRM7
Location: mitochondrial matrix
Enzyme or catalyst: LYRM7, protein folding chaperone
Where:
  UQCRFS1(1-274):LYRM7 = complex of LYRM7, UQCRFS1(1-274)
Evidence (PubMed): 29243944, 23168492, 36757047, 28380382
Leads to: step 7

7. 2Fe-2S is inserted in UQCRFS1
Frataxin (FXN) subunit of the 2Fe-2S transfer complex catalyzes the insertion of one 2Fe-2S cluster in the Complex III subunit UQCRFS1 (Rieske protein) as part of a UQCRFS1:LYRM7 complex. The process requires the presence of the co-chaperone complex HSPA9:HSCB (Maio et al., 2017; Fernandez-Vizarra & Zeviani, 2018).
Inputs: FXN:NFS1:ISD11:ISCU:2Fe-2S Cluster [mitochondrial matrix] + UQCRFS1(1-274):LYRM7 [mitochondrial matrix]
Outputs: holo-UQCRFS1(1-274) [mitochondrial inner membrane] + LYRM7 [mitochondrial matrix] + FXN:ISD11:NFS1:ISCU [mitochondrial matrix]
Enzyme or catalyst: FXN:NFS1:ISD11:ISCU:2Fe-2S Cluster [mitochondrial matrix], iron chaperone activity (active unit: FXN(81-210))
Activated by: HSPA9:HSCB [mitochondrial matrix]
Where:
  FXN:NFS1:ISD11:ISCU:2Fe-2S Cluster = complex of 2 FXN(81-210), 2 LYRM4, 2 PXLP-K258-NFS1-1, 2 2Fe-2S cluster, 2 ISCU-1
  PXLP-K258-NFS1-1: with N6-pyridoxal phosphate-L-lysine at 258
  2Fe-2S cluster = di-mu-sulfido-diiron(0)
  holo-UQCRFS1(1-274) = complex of UQCRFS1(1-274), 2Fe-2S
  FXN:ISD11:NFS1:ISCU = complex of 2 FXN(81-210), 2 LYRM4, 2 PXLP-K258-NFS1-1, 2 ISCU-1
  HSPA9:HSCB = complex of HSPA9, HSCB
Evidence (PubMed): 29243944, 28380382
Leads to: step 8, step 6

8. Late core complex dimer binds UQCR10, UQCR11, UQCRFS1.
Binding of UQCR10, UQCR11, and UQCRFS1 to the late core complex dimer is the last step of Complex III assembly (reviewed in Ndi et al., 2018; Zara et al., 2022). This assembly step is inferred from its equivalent in yeast. The process requires the presence of the BCS1L:LETM1 complex (Cruciat et al., 1999; Tamai et al., 2008; Wagener et al., 2011; Fernandez-Vizarra et al., 2007).
Inputs: 2 UQCR10 + 2 holo-UQCRFS1(1-274) + Late core complex dimer + 2 UQCR11
Outputs: Dimer of Late core complex:UQCR10:UQCR11:holo-UQCRFS1(1-274)
Location: mitochondrial inner membrane
Activated by: BCS1L:LETM hexamer
Where:
  Dimer of Late core complex:UQCR10:UQCR11:holo-UQCRFS1(1-274) = complex of 2 Late core complex:UQCR10:UQCR11:holo-UQCRFS1(1-274)
  Late core complex:UQCR10:UQCR11:holo-UQCRFS1(1-274) = complex of UQCR10, holo-UQCRFS1(1-274), UQCRB, UQCRC2, CYC1:heme c, UQCR11, UQCRQ, Cytochrome b-heme complex, UQCRH, (UQCRHL), UQCRC1
  BCS1L:LETM hexamer = complex of BCS1L, LETM1 hexamer
  LETM1 hexamer = complex of 6 LETM1
Evidence (PubMed): 29733856, 36142449, 28844695
Leads to: step 9

9. Unknown peptidase cleaves UQCRFS1 subunit
Proteolytic processing is necessary for the correct insertion of UQCRFS1 in the complex III dimer. An unknown peptidase cleaves the N-terminal 78 amino acids of UQCRFS1, producing several unspecified N-terminal fragments that remain in the complex until cleared by TTC19. Possible candidates for the peptidase are the UQCRC1 and UQCRC2 subunits (as hinted at in the cattle model) or the SPY complex (Bottani et al., 2017; Fernandez-Vizarra & Zeviani, 2018).
Inputs: Dimer of Late core complex:UQCR10:UQCR11:holo-UQCRFS1(1-274)
Outputs: Dimer of Late core complex:UQCR10:UQCR11:holo-UQCRFS1(79-274):Fragments
Location: mitochondrial inner membrane
Enzyme or catalyst: Unidentified protease, endopeptidase activity
Where:
  Dimer of Late core complex:UQCR10:UQCR11:holo-UQCRFS1(79-274):Fragments = complex of 2 Late core complex:UQCR10:UQCR11:holo-UQCRFS1(79-274):Fragments
  Late core complex:UQCR10:UQCR11:holo-UQCRFS1(79-274):Fragments = complex of UQCR10, holo-UQCRFS1(79-274), UQCRB, UQCRC2, CYC1:heme c, UQCR11, Unspecified N-terminal UQCRFS1 fragments, UQCRQ, Cytochrome b-heme complex, UQCRH, UQCRC1
  holo-UQCRFS1(79-274) = complex of UQCRFS1(79-274), 2Fe-2S
Evidence (PubMed): 28673544, 29243944
Leads to: step 10

10. TTC19 clears UQCRFS1 fragments from Complex III
N-terminal cleavage fragments of UQCRFS1 are cleared by TTC19, stabilizing the final complex. The process was shown in mouse but the mechanism is unclear (Bottani et al., 2017; Fernandez-Vizarra & Zeviani, 2018). Defects in TTC19 cause mitochondrial complex III deficiency in human (Ghezzi et al., 2011; reviewed in Xuan et al., 2023).
Inputs: Dimer of Late core complex:UQCR10:UQCR11:holo-UQCRFS1(79-274):Fragments
Outputs: Complex III + 2 Unspecified N-terminal UQCRFS1 fragments
Location: mitochondrial inner membrane
Activated by: TTC19
Where:
  Complex III = complex of 2 Complex III monomer
  Complex III monomer = complex of UQCR10, UQCRB, Complex III catalytic core, UQCRC2, UQCR11, UQCRQ, UQCRH, UQCRC1
  Complex III catalytic core = complex of holo-UQCRFS1(79-274), CYC1:heme c, Cytochrome b-heme complex
Evidence (PubMed): 28673544, 29243944, 37927170, 21278747

Genes (27): BCS1L, CYC1, CYTB, FXN, HSCB, HSPA9, ISCU, LETM1, LYRM4, LYRM7, MT-CYB, NFS1, TTC19, UQCC1, UQCC2, UQCC3, UQCC5, UQCC6, UQCR10, UQCR11, UQCRB, UQCRC1, UQCRC2, UQCRFS1, UQCRH, UQCRHL, UQCRQ